MNXR165231: reaction in the MetaNetX namespace

Reaction: 5'-deoxyadenosine (MNXM1103313) + 7-aminomethyl-7-carbaguanine (MNXM1104395) + L-methionine (MNXM738804) + 2-hydroxycyclopenta-2,4-dien-1-one (MNXM819600) = queuine (MNXM1104274) + S-adenosyl-L-methionine (MNXM1363767)
Mass and charge balanced.
Compounds:
- 5'-deoxyadenosine (MNXM1103313; chebi:17319), C10H13N5O3, charge 0, SMILES C[C@H]1O[C@@H](N2C=NC3=C2N=CN=C3N)[C@H](O)[C@@H]1O
- 7-aminomethyl-7-carbaguanine (MNXM1104395; chebi:58703), C7H10N5O, charge 1, SMILES NC1=NC2=C(C(=O)N1)C(C[NH3+])=CN2
- L-methionine (MNXM738804; chebi:57844), C5H11NO2S, charge 0, SMILES CSCC[C@H]([NH3+])C(=O)[O-]
- 2-hydroxycyclopenta-2,4-dien-1-one (MNXM819600; chebi:234523), C5H4O2, charge 0, SMILES O=C1C=CC=C1O
- queuine (MNXM1104274; chebi:17433), C12H15N5O3, charge 0, SMILES NC1=NC2=C(C(=O)N1)C(CN[C@H]1C=C[C@H](O)[C@@H]1O)=CN2
- S-adenosyl-L-methionine (MNXM1363767; chebi:59789), C15H23N6O5S, charge 1, SMILES C[S+](CC[C@H]([NH3+])C(=O)[O-])C[C@H]1O[C@@H](N2C=NC3=C2N=CN=C3N)[C@H](O)[C@@H]1O
EC numbers: 4.3.99.M4

The same reaction in each source database:
- MetaCyc RXN-21034: queuine + S-adenosyl-L-methionine => preQ1 + 5'-deoxyadenosine + L-methionine + 2-hydroxycyclopenta-2,4-dien-1-one + H+
